Metapathway biotransformation
Organism: Rattus norvegicus. WikiPathways WP1286.
This pathway was inferred from Homo sapiens pathway WP702(r29945)] with a 60% conversion rate.
Classified as: cellular detoxification pathway

Biotransformation is the chemical modification (or modifications) made by an organism on a chemical compound. If this modification ends in mineral compounds like CO2, NH4+, or H2O, the biotransformation is called mineralisation.

Biotransformation means chemical alteration of chemicals such as nutrients, amino acids, toxins, and drugs in the body. It is also needed to render non-polar compounds polar so that they are not reabsorbed in renal tubules and are excreted. Biotransformation of xenobiotics can dominate toxicokinetics and the metabolites may reach higher concentrations in organisms than their parent compounds.

Interactions (the order is not curated; it follows the arrows of the diagram):
1. Xenobiotic substrate -> Substrate-O-R (promoted by Flavin monooxygenase, CYP450)
2. Xenobiotic substrate -> Substrate-SH:Substrate-NH2:Substrate-OH complex (promoted by CYP450)
3. Substrate-O-R -> Substrate=O (promoted by Aldo-keto reductase)
4. Substrate=O -> Substrate-SG (promoted by Glutathione transferase)
5. Substrate-SH:Substrate-NH2:Substrate-OH complex -> Substrate-Aa (promoted by Amino acid acyltransferase)
6. Substrate-SH:Substrate-NH2:Substrate-OH complex -> Substrate-SO3H (promoted by Sulfotransferase)
7. Substrate-SH:Substrate-NH2:Substrate-OH complex -> Substrate-Ac (promoted by N-acetyltransferase)
8. Substrate-SH:Substrate-NH2:Substrate-OH complex -> Substrate-Gl (promoted by Glucuronosyltransferase)
9. Substrate-SH:Substrate-NH2:Substrate-OH complex -> Substrate-CH3 (promoted by Methyltransferase)

Also drawn, without a connecting line: NP_001102569.1 (Naa30):NAT1:NAT2:NAT6:NP_001101936.1 (Zfp628):NP_001102065.1 (Naa20):NP_001101226.1 (Nat10):Nat9_predicted:Nat8l_predicted:NP_001099351.1 (Naa50):NP_001101988.1 (Naa40):NAT8 complex; Cyp4b1:NP_001100363.1 (Cyp39a1):Cyp27a1:CYP2D6:Cyp2u1:Cyp4f18:CYP4X1:CYP2A7:Cyp4f39_predicted (Cyp4f17):CYP2B6:CYP2C19:Cyp24a1:CYP4F12:CYP27C1:CYP2A6:NP_001102193.1 (Cyp46a1):CYP2C9:CYP4V2:CYP11B1:CYP2C18:CYP4F11:Cyp1a2:Cyp1b1:Cyp20a1:LOC687052 (Cyp2s1):Cyp19a1:Cyp21a1:Cyp26c1_predicted:CYP27B1:Cyp26b1:Cyp2w1_predicted:CYP3A7:Cyp7a1:CYP4F2:Cyp2f2 (Cyp2f4):Cyp8b1:Cyp1a1:CYP11B2:CYP4Z1:Cyp7b1:Cyp11a1:CYP2C8:NP_001101969.1 (Cyp2r1):CYP4F8:CYP3A4:Cyp26a1:Cyp2e1:Cyp17a1:CYP3A43:CYP3A5:CYP2J2:CYP2A13:Cyp51 complex; GPX1:GPX2:Gpx3:LOC690611 (Gpx4):Gpx5 complex; Fmo5:Fmo3:Fmo1:Fmo2:Fmo4 complex; Glyat:Baat:GLYATL1:GLYATL2 complex; Ugt1a3:Ugt1a5:UGT1A7:UGT1A10:UGT2B4:UGT1A9:Ugt1a1:UGT2B7:UGT2A2:UGT2B15:UGT2B11:Ugt2a1 (Ugt2a3):Ugt2a3_predicted:Ugt1a6 (Ugt1a6a):UGT2B28:UGT2B17:Ugt1a3 (Ugt1a5):Ugt1a2 complex; Tpmt:Hnmt:NP_001102492.1 (Inmt):NP_001100289.1 (Nnmt):Comt complex; Ephx1:Ephx2 complex; GSTA5:GSTA4:2xGstt2:Mgst2:GSTA1:MGC108896 (Gstm4):Gsto1:Gstt1 (Gstt3):Gstm3 (Gstm7):GSTZ1:Gstk1:GSTM5:NP_001101195.1 (Gstcd):GSTM1:GSTA3 (Gsta1):Mgst1:GSTA2:Gstp2 (Gstp1):MGST3:Gsto2:Gstm5 complex; Akr7a2:AKR1C2:AKR1B1:Akr7a3:Akr1a1:AKR1C3:AKR1C4:AKR1C1:Kcnab1:Kcnab3:Kcnab2:AKR1B10:Akr1d1 complex; Ndst4_predicted:SULT1C2:NP_001099210.1:Ndst3_predicted:NP_001101680.1 (Hs6st1):Hs3st1:HS3ST3A1:Chst7:Chst1:Chst3:Sult1b1:SULT1C4:Hs3st2:Ste (Sult1e1):SULT2A1:LOC683774 (Hs6st2):CHSTB_RAT (Chst11):Chst9:Sult1c1 (Sult1c3):NP_001102534.1 (Gal3st4):Chst2_predicted:GAL3ST1:NP_001099862.1 (Hs3st5):MGC105600 (Gal3st3):Hs2st1:SULT4A1:HS6ST3:Ndst1:RGD1562825_predicted (Chst13):Chst10:SULT1C1:4xSult1a1:Hs3st4:HS3ST3B1:ST2B1_RAT (Sult2b1):2xNP_001100901.1 (Chst6):Chst14:Gm766 (Sult6b2):LOC681900 (Hs3st6):NP_001100897.1 (Chst4):LOC685402:NP_001100974.1:CHST12 complex; Gss; Gsr

Genes and proteins (149): Gsta5, Cyp4b1, Ndst4, Gsta4, Akr7a2, Naa30, Nat1, Sult1c2, Ugt1a3, Nat2, Ugt1a5, Cyp39a1, Cyp27a1, NP_001099210.1, Cyp2u1, Fmo5, Ndst3, Hs6st1, Gstt2, Cyp4f18, Akr1c2, Cyp4x1, Hs3st1, Mgst2, Hs3st3a1, Cyp4f17, Gpx1, Chst7, Tpmt, Glyat, Hnmt, Baat, Fmo3, Chst1, Gsta1, Cyp24a1, Chst3, Sult1b1, Ugt1a9, Cyp46a1, Gstm4, Gpx2, Cyp11b1, Glyatl1, Ugt1a1, Cyp1a2, Akr1b1, Hs3st2, Zfp628, Gpx3, Cyp1b1, Glyatl2, Gsto1, Cyp20a1, Cyp2s1, Sult1e1, Cyp19a1, Cyp21a1, Akr7a3, Cyp26c1, Sult2a1, Hs6st2, Cyp27b1, Cyp26b1, Gstt3, Akr1a1, Fmo1, Ugt2b7, Naa20, Inmt, Nnmt, Gstm7, Akr1c3, Cyp2w1_predicted, Nat10, Chst11, Chst9, Sult1c3, Gal3st4, Ugt2b15, Cyp7a1, Gstz1, Chst2_predicted, Cyp2f4, Gal3st1, Hs3st5, Gstk1, Gal3st3, Hs2st1, Cyp8b1, Cyp1a1, Gsr, Sult4a1, Hs6st3, Cyp11b2, Gstm5, Ugt2a3, Ndst1, Akr1c1, Kcnab1, Gstcd, Chst13, Cyp7b1, Cyp11a1, Ugt2a3_predicted, Chst10, Ephx1, Nat9, Nat8l_predicted, Sult1a1, Naa50, Hs3st4, Ugt1a6a, Gpx4, Cyp2r1, Hs3st3b1, Sult2b1, Gss, Gpx5, Ephx2, Chst6, Gstm1, Kcnab3, Fmo2, Kcnab2, Naa40, Fmo4, Cyp26a1, Cyp2e1, Chst14, Sult6b2, Hs3st6, Cyp17a1, Chst4, Mgst1, Ugt2b1, Akr1b10, Nat8, Gsta2, Gstp1, Comt, Ugt1a2, Mgst3, Akr1d1, Gsto2, LOC685402, NP_001100974.1, Cyp51, Chst12

Metabolites: Substrate-SH, Substrate-NH2, Substrate=O, Substrate-Aa, Substrate-CH3, Substrate-O-R, Substrate-Ac, Substrate-OH, Substrate-Gl, Substrate-SO3H, Substrate-SG, Xenobiotic substrate

Diagram labels: Cytochrome P450; Flavin monooxygenases; N-acetyltransferases; Amino acid acyl transferases; Epoxide hydrolases; Sulfotransferases; Glucuronosyltransferases; Glutathione transferases; Aldo-keto reductases; Glutathione peroxidases; Methyltransferases; Glutathione reductase; Glutathione synthetase; Oxidation; Glutathione conjugation; Electrophiles; Amino acid conjugation; Sulfation; Nucleophiles; Acetylation; Reduction Hydrolysis; Glucuronidation; Methylation